Organism: Escherichia coli O81 (strain ED1a)

Member: Glycogen synthase, gene glgA (ECED1_4104), UniProt B7N176, EC 2.4.1.21
  [(1->4)-alpha-D-glucosyl](n) + ADP-alpha-D-glucose = [(1->4)-alpha-D-glucosyl](n+1) + ADP + H(+) [RHEA:18189]
  Evidence for the pathway: by sequence model
Member: Glucose-1-phosphate adenylyltransferase, gene glgC (ECED1_4105), UniProt B7N1M2, EC 2.7.7.27
  alpha-D-glucose 1-phosphate + ATP + H(+) = ADP-alpha-D-glucose + diphosphate [RHEA:12120]
  Regulation: Allosterically activated by fructose-1,6-bisphosphate (F16BP) and inhibited by AMP.
  Evidence for the pathway: by sequence model

Pathway: glycogen biosynthesis (glycan biosynthesis) in Escherichia coli O81 (strain ED1a).
